Text mining of the figure suggests these Homo sapiens genes: OGG1, RAD1, ING2, MUS81

Caption: Fig. 7. A model for cell death induced by endogenous DNA damage in S.cerevisiae. (A) Pathways yielding viable colonies. Endogenous stress generates AP sites in DNA. In wild-type cells, AP sites are repaired primarily by Apn1 and Apn2. NER can act as a back-up repair pathway. However, some of the AP sites are converted by DNA N-glycosylases/AP lyases (Ntg1, Ntg2, Ogg1) into 3′-blocked (3′-dRP) SSBs which are also repaired by Apn1 and Apn2. In apn1 apn2 double mutants, one expects the accumulation of 3′-blocked SSBs. The model suggests an alternative repair pathway mediated by the Rad1/Rad10 complex through its 3′-flap endonuclease activity. (B) Pathways yielding inviable microcolonies. In the absence of Apn1, Apn2 and Rad1/Rad10 proteins, 3′-blocked SSBs persist and cause DSBs and replication fork collapse. DSBs can induce the activation of a G2/M checkpoint that is RAD9 dependent. Cell cycle arrest can allow residual repair by the Mus81/Mms4 3′-flap endonuclease, yielding class 1 (300 large cells). The absence of Mus81/Mms4 results in class 3 microcolonies (17 large cells). In the absence of Rad9 (dotted line), the G2/M checkpoint is not activated, resulting in class 2 microcolonies (20 normal size cells). In all cases, the accumulation of DSBs will cause DNA degradation and cell death.
Paper: Endogenous DNA abasic sites cause cell death in the absence of Apn1, Apn2 and Rad1/Rad10 in Saccharomyces cerevisiae. Marie Guillet, et al. EMBO J. 2002 Jun 3;21(11):2833-2841. PMC126023, F7
Pathway figure: Endogenous DNA abasic sites cause cell death in the absence of Apn1, Apn2 and Rad1/Rad10 in Saccharomyces cerevisiae
